Organism: Escherichia coli (strain ATCC 8739 / DSM 1576 / NBRC 3972 / NCIMB 8545 / WDCM 00012 / Crooks)

Sub-pathway: pyridoxine 5'-phosphate from D-erythrose 4-phosphate
Step 1 of 5: D-erythrose-4-phosphate dehydrogenase, gene epd (EcolC_0783), UniProt B1IT76, EC 1.2.1.72
  D-erythrose 4-phosphate + NAD(+) + H2O = 4-phospho-D-erythronate + NADH + 2 H(+) [RHEA:12056]
  Location: Cytoplasm
  Evidence for the pathway: by sequence model
Step 2 of 5: Erythronate-4-phosphate dehydrogenase, gene pdxB (EcolC_1332), UniProt B1IXM2, EC 1.1.1.290
  4-phospho-D-erythronate + NAD(+) = (R)-3-hydroxy-2-oxo-4-phosphooxybutanoate + NADH + H(+) [RHEA:18829]
  Location: Cytoplasm
  Function: Catalyzes the oxidation of erythronate-4-phosphate to 3-hydroxy-2-oxo-4-phosphonooxybutanoate.
  Evidence for the pathway: by sequence model
Step 3 of 5: Phosphoserine aminotransferase, gene serC (EcolC_2689), UniProt B1IW24, EC 2.6.1.52
  O-phospho-L-serine + 2-oxoglutarate = 3-phosphooxypyruvate + L-glutamate [RHEA:14329]
  4-(phosphooxy)-L-threonine + 2-oxoglutarate = (R)-3-hydroxy-2-oxo-4-phosphooxybutanoate + L-glutamate [RHEA:16573]
  Cofactors: pyridoxal 5'-phosphate
  Location: Cytoplasm
  Function: Catalyzes the reversible conversion of 3-phosphohydroxypyruvate to phosphoserine and of 3-hydroxy-2-oxo-4-phosphonooxybutanoate to phosphohydroxythreonine.
  Evidence for the pathway: by sequence model
Step 4 of 5: 4-hydroxythreonine-4-phosphate dehydrogenase, gene pdxA (EcolC_3603), UniProt B1IRC4, EC 1.1.1.262
  4-(phosphooxy)-L-threonine + NAD(+) = 3-amino-2-oxopropyl phosphate + CO2 + NADH [RHEA:32275]
  Cofactors: Zn(2+), Mg(2+), Co(2+)
  Location: Cytoplasm
  Function: Catalyzes the NAD(P)-dependent oxidation of 4-(phosphooxy)-L-threonine (HTP) into 2-amino-3-oxo-4-(phosphooxy)butyric acid which spontaneously decarboxylates to form 3-amino-2-oxopropyl phosphate (AHAP).
  Evidence for the pathway: by sequence model

Pathway: pyridoxine 5'-phosphate biosynthesis (cofactor biosynthesis) in Escherichia coli (strain ATCC 8739 / DSM 1576 / NBRC 3972 / NCIMB 8545 / WDCM 00012 / Crooks).
